A KEGG ortholog group

## Pathways
  ATP-dependent chromatin remodeling (map03082)

## Functional classification
  KEGG Orthology (KO) > Brite Hierarchies > Protein families: genetic information processing > Chromosome and associated proteins
  Chromosome and associated proteins > Eukaryotic type > Chromatin remodeling factors > INO80 complex

This ortholog is INO80 complex subunit E.
KEGG ortholog K11669
Symbol: INO80E

## Genes in model organisms
  Homo sapiens (human): INO80E
  Mus musculus (house mouse): Ino80e
  Drosophila melanogaster (fruit fly): CG18004
  Rattus norvegicus (rat): Ino80e
  Danio rerio (zebrafish): ino80e

## References
  Jin J et al. A mammalian chromatin remodeling complex with similarities to the yeast INO80 complex. J Biol Chem 280:41207-12 (2005) PMID:16230350
